RHEA:87015: 2 anthranilate + L-tryptophan + 3 ATP = asperlicin C + 3 AMP + 3 diphosphate + H2O + H(+)

Left side:
- 2 x anthranilate: CHEBI:16567; formula C7H6NO2, charge -1; SMILES Nc1ccccc1C(=O)[O-]
- L-tryptophan [L-tryptophan zwitterion]: CHEBI:57912; formula C11H12N2O2, charge 0; SMILES [NH3+][C@@H](Cc1c[nH]c2ccccc12)C(=O)[O-]
- 3 x ATP [ATP(4−)]: CHEBI:30616; formula C10H12N5O13P3, charge -4; SMILES Nc1ncnc2c1ncn2[C@@H]1O[C@H](COP(=O)([O-])OP(=O)([O-])OP(=O)([O-])[O-])[C@@H](O)[C@H]1O
Right side:
- asperlicin C: CHEBI:90904; formula C25H18N4O2, charge 0; SMILES O=C1N[C@@H](Cc2c[nH]c3ccccc23)c2nc3ccccc3c(=O)n2-c2ccccc21
- H2O [water]: CHEBI:15377; formula H2O, charge 0; SMILES O
- H(+) [hydron]: CHEBI:15378; formula H, charge 1; SMILES [H+]
- 3 x AMP [adenosine 5'-monophosphate(2−)]: CHEBI:456215; formula C10H12N5O7P, charge -2; SMILES Nc1ncnc2c1ncn2[C@@H]1O[C@H](COP(=O)([O-])[O-])[C@@H](O)[C@H]1O
- 3 x diphosphate [diphosphate(3−)]: CHEBI:33019; formula HO7P2, charge -3; SMILES O=P([O-])([O-])OP(=O)([O-])O
Reaction SMILES (left to right): NC1=C(C(=O)[O-])C=CC=C1.NC1=C(C(=O)[O-])C=CC=C1.[NH3+][C@@H](CC1=CNC2=C1C=CC=C2)C(=O)[O-].NC1=NC=NC2=C1N=CN2[C@@H]1O[C@H](COP(=O)([O-])OP(=O)([O-])OP(=O)([O-])[O-])[C@@H](O)[C@H]1O.NC1=NC=NC2=C1N=CN2[C@@H]1O[C@H](COP(=O)([O-])OP(=O)([O-])OP(=O)([O-])[O-])[C@@H](O)[C@H]1O.NC1=NC=NC2=C1N=CN2[C@@H]1O[C@H](COP(=O)([O-])OP(=O)([O-])OP(=O)([O-])[O-])[C@@H](O)[C@H]1O>>O=C1N[C@@H](C/C2=C/NC3=C2C=CC=C3)/C2=N/C3=C(C=CC=C3)C(=O)N2C2=C1C=CC=C2.NC1=NC=NC2=C1N=CN2[C@@H]1O[C@H](COP(=O)([O-])[O-])[C@@H](O)[C@H]1O.NC1=NC=NC2=C1N=CN2[C@@H]1O[C@H](COP(=O)([O-])[O-])[C@@H](O)[C@H]1O.NC1=NC=NC2=C1N=CN2[C@@H]1O[C@H](COP(=O)([O-])[O-])[C@@H](O)[C@H]1O.O=P([O-])([O-])OP(=O)([O-])O.O=P([O-])([O-])OP(=O)([O-])O.O=P([O-])([O-])OP(=O)([O-])O.[H]O[H].[H+]
Status: approved, chemically balanced.
Cross-references: MetaCyc RXN-15797

Literature: PMID:23030663, PMID:23890005
